Pathway figure: Microbial pathways for butyrate formation from carbohydrates, organic acids and amino acids
Paper: Oral and Gut Health, (Neuro) Inflammation, and Central Sensitization in Chronic Pain: A Narrative Review of Mechanisms, Treatment Opportunities, and Research Agenda. Ishtiaq Ahmed, et al. Int J Mol Sci. 2026 Jan;27(1). PMC12785749, F4

Caption: Microbial pathways for butyrate formation from carbohydrates, organic acids and amino acids. Butyryl CoA/acetate CoA-transferase (Blue) and phosphotransbutyrylase and butyrate kinase (Red) routes with Key Bacterial Contributors. Bacterial species shown are based on published literature describing butyrate-producing gut bacteria and are thus not exhaustive [56,57,61,62,63]. Carriage of the different pathways in gut microbes is indicated by color. Abbreviation: CoA, coenzyme A; spp, Species plural. Dotted line indicates that several intermediate steps are involved. Created with BioRender.com
